Category: Calcium pyrophosphate deposition disease
Organism: Homo sapiens
Source: DisGeNet, disease

Members (2):
1. ANKH, POMC